Curated chemical-gene interactions, Comparative Toxicogenomics Database
Organism: Rattus norvegicus

The compound affects the metabolism of protein:
- Mgst1 (PMID 16899233)

The compound results in increased nitrosation of protein:
- P4hb (PMID 28823167)

Interactions in context:
- ABCC2 affects the transport of the compound (PMID 20683964)
- Dithiothreitol inhibits the reaction [[the compound results in increased abundance of Nitric Oxide] which results in increased activity of MGST1 protein] (PMID 16386761)
- [the compound results in increased abundance of Nitric Oxide] which results in increased activity of MGST1 protein (PMID 16386761)
- the compound results in increased nitrosation of and results in increased activity of RASD1 protein (PMID 16908409)
- [the compound results in increased abundance of Nitric Oxide] which results in increased expression of TP53 protein (PMID 8982730)

Effects on cell and tissue processes:
- [the compound results in increased abundance of Nitric Oxide] which results in increased apoptotic DNA fragmentation, in Cerebral Cortex, Neurons, Cells, Cultured (PMID 8731160)
- [the compound results in increased abundance of Nitric Oxide] which results in increased apoptotic DNA fragmentation, in Kidney Glomerulus, Mesangial Cells, Cells, Cultured (PMID 8982730)
- [the compound results in increased abundance of Nitric Oxide] which results in increased apoptotic DNA fragmentation, in Kidney Glomerulus, Epithelial Cells, Cells, Cultured (PMID 8982730)
- [the compound results in increased abundance of Nitric Oxide] which results in increased apoptotic process, in Cerebral Cortex, Neurons, Cells, Cultured (PMID 8731160)
- [the compound results in increased abundance of Nitric Oxide] which results in increased apoptotic process, in Kidney Glomerulus, Mesangial Cells, Cells, Cultured (PMID 8982730)
- [the compound results in increased abundance of Nitric Oxide] which results in increased apoptotic process, in Kidney Glomerulus, Epithelial Cells, Cells, Cultured (PMID 8982730)
- 1H-(1,2,4)oxadiazolo(4,3-a)quinoxalin-1-one inhibits the reaction [[the compound results in increased abundance of Nitric Oxide] which results in increased chemical synaptic transmission], in Superior Cervical Ganglion (PMID 8894173)
- [the compound results in increased abundance of Nitric Oxide] which results in increased chemical synaptic transmission, in Superior Cervical Ganglion (PMID 8894173)

Compound: S-Nitrosoglutathione (MeSH D026422)
